Pathway figure: A summary of the KEAP1/NRF2 pathway regulating xCT expression and system xc− activity in MCF-7 breast cancer cells
Paper: Expression of xCT and activity of system xc− are regulated by NRF2 in human breast cancer cells in response to oxidative stress. Eric Habib, et al. Redox Biol. 2015 Aug;5:33-42. PMC4392061, Fig. 4
Candidate Homo sapiens genes, from OCR of the figure and alias matching: SLC7A11, SLC3A2, KEAP1

Caption: A summary of the KEAP1/NRF2 pathway regulating xCT expression and system xc− activity in MCF-7 breast cancer cells. In the current investigation, NRF2 upregulates xCT transcription, as well as mRNA and protein levels, in human MCF-7 breast cancer cells. Under basal conditions, KEAP1 facilitates the ubiquitination (UB) and proteasomal breakdown of NRF2, while in response to oxidative stress (ROS), NRF2 dissociates from KEAP1, enabling NRF2 to translocate to the nucleus. Nuclear NRF2 binds to the antioxidant response element (ARE) in the xCT promoter, activating transcription. xCT protein is then transported to the membrane, where it couples to 4F2hc, which together comprise system xc−. The antiporter functions to export glutamate (GLU) and import cystine. Cystine is then reduced to cysteine, which is utilized in the production of glutathione (GSH), thereby protecting MCF-7 cells from oxidative stress.
